A drug

## Properties
- Source: Hepialus armoricanus, Cordyceps sinensis
- Component: Mannitol, Ergosterol, Cholesterol, Campesterol, Sitosterol, Dihydrobrassicasterol

## Efficacy
- Analeptic

This drug is Plant worm.
KEGG drug D09168
Also called: Vegetative wasp; Cordyceps sinensis

## Classification
- Risk category of Japanese OTC drugs > Third-class OTC drugs > Crude drugs > Plant worm (vegetative wasp)
- Crude drugs > Fungi > Ascomycetes

## Comment
- Hepialidae Hepialus larva parasitized by Clavicipitaceae Cordyceps sinensis

## Cross-references
- PubChem: 96025848
